RHEA:19569: tRNA 5-(aminomethyl)-2-thiouridylate-methyltransferase

Enzyme classification: EC 2.1.1.61, tRNA 5-(aminomethyl)-2-thiouridylate-methyltransferase
Equation: 5-aminomethyl-2-thiouridine(34) in tRNA + S-adenosyl-L-methionine = 5-methylaminomethyl-2-thiouridine(34) in tRNA + S-adenosyl-L-homocysteine + H(+)
Left side:
- 5-aminomethyl-2-thiouridine(34) in tRNA: GENERIC:10197; reactive part 5-aminomethyl-2-thiouridine 5'-phosphate residue (CHEBI:74454, position 34)
- S-adenosyl-L-methionine [S-adenosyl-L-methionine zwitterion]: CHEBI:59789; formula C15H23N6O5S, charge 1; SMILES C[S+](CC[C@H]([NH3+])C(=O)[O-])C[C@H]1O[C@@H](n2cnc3c(N)ncnc32)[C@H](O)[C@@H]1O
Right side:
- 5-methylaminomethyl-2-thiouridine(34) in tRNA: GENERIC:10195; reactive part 5-methylaminomethyl-2-thiouridine 5'-phosphate residue (CHEBI:74455, position 34)
- S-adenosyl-L-homocysteine [S-adenosyl-L-homocysteine zwitterion]: CHEBI:57856; formula C14H20N6O5S, charge 0; SMILES Nc1ncnc2c1ncn2[C@@H]1O[C@H](CSCC[C@H]([NH3+])C(=O)[O-])[C@@H](O)[C@H]1O
- H(+) [hydron]: CHEBI:15378; formula H, charge 1; SMILES [H+]
Reaction SMILES (left to right): *O[C@H]1[C@@H](O)[C@H](N2C=C(C[NH3+])C(=O)NC2=S)O[C@@H]1COP(*)(=O)[O-].C[S+](CC[C@H]([NH3+])C(=O)[O-])C[C@H]1O[C@@H](N2C=NC3=C2N=CN=C3N)[C@H](O)[C@@H]1O>>*O[C@H]1[C@@H](O)[C@H](N2C=C(C[NH2+]C)C(=O)NC2=S)O[C@@H]1COP(*)(=O)[O-].NC1=NC=NC2=C1N=CN2[C@@H]1O[C@H](CSCC[C@H]([NH3+])C(=O)[O-])[C@@H](O)[C@H]1O.[H+]
Status: approved, chemically balanced.
Gene Ontology function: GO:0004808 tRNA (5-methylaminomethyl-2-thiouridylate)(34)-methyltransferase activity
Cross-references: EcoCyc RXN0-5144; MetaCyc RXN0-5144; KEGG R00601

Enzymes curated in Swiss-Prot (183 proteins, 183 organisms):
- Arabidopsis thaliana (Mouse-ear cress): At1g16445, tRNA (mnm(5)s(2)U34)-methyltransferase, chloroplastic (Q8GUP2; physiological direction left-to-right; experimental; PMID:36762482)
- Bacillus subtilis (strain 168): mnmM, tRNA (mnm(5)s(2)U34)-methyltransferase (O34614; physiological direction left-to-right; experimental; PMID:36762482)
- Oryza sativa subsp. japonica (Rice): Os05g0511700, tRNA (mnm(5)s(2)U34)-methyltransferase, chloroplastic (Q0DGU2; physiological direction left-to-right; experimental; PMID:36762482)
- Staphylococcus aureus (strain NCTC 8325 / PS 47): mnmM, tRNA (mnm(5)s(2)U34)-methyltransferase (Q2FXG9; physiological direction left-to-right; experimental; PMID:36762482)
- Acidovorax sp. (strain JS42): mnmC, tRNA 5-methylaminomethyl-2-thiouridine biosynthesis bifunctional protein MnmC (A1W6V9; by sequence model)
- Acinetobacter baumannii (strain ACICU): mnmC, tRNA 5-methylaminomethyl-2-thiouridine biosynthesis bifunctional protein MnmC (B2HYP8; by sequence model)
- Acinetobacter baumannii (strain ATCC 17978 / DSM 105126 / CIP 53.77 / LMG 1025 / NCDC KC755 / 5377): mnmC, tRNA 5-methylaminomethyl-2-thiouridine biosynthesis bifunctional protein MnmC (A3M8T4; by sequence model)
- Acinetobacter baumannii (strain AYE): mnmC, tRNA 5-methylaminomethyl-2-thiouridine biosynthesis bifunctional protein MnmC (B0V636; by sequence model)
- Acinetobacter baylyi (strain ATCC 33305 / BD413 / ADP1): mnmC, tRNA 5-methylaminomethyl-2-thiouridine biosynthesis bifunctional protein MnmC (Q6F7Y9; by sequence model)
- Actinobacillus pleuropneumoniae serotype 3 (strain JL03): mnmC, tRNA 5-methylaminomethyl-2-thiouridine biosynthesis bifunctional protein MnmC (B0BPE2; by sequence model)
- Actinobacillus pleuropneumoniae serotype 5b (strain L20): mnmC, tRNA 5-methylaminomethyl-2-thiouridine biosynthesis bifunctional protein MnmC (A3N0L8; by sequence model)
- Actinobacillus succinogenes (strain ATCC 55618 / DSM 22257 / CCUG 43843 / 130Z): mnmC, tRNA 5-methylaminomethyl-2-thiouridine biosynthesis bifunctional protein MnmC (A6VMR0; by sequence model)
- Aeromonas hydrophila subsp. hydrophila (strain ATCC 7966 / DSM 30187 / BCRC 13018 / CCUG 14551 / JCM 1027 / KCTC 2358 / NCIMB 9240 / NCTC 8049): mnmC, tRNA 5-methylaminomethyl-2-thiouridine biosynthesis bifunctional protein MnmC (A0KJJ9; by sequence model)
- Aeromonas salmonicida (strain A449): mnmC, tRNA 5-methylaminomethyl-2-thiouridine biosynthesis bifunctional protein MnmC (A4SNE3; by sequence model)
- Albidiferax ferrireducens (strain ATCC BAA-621 / DSM 15236 / T118) (Rhodoferax ferrireducens): mnmC, tRNA 5-methylaminomethyl-2-thiouridine biosynthesis bifunctional protein MnmC (Q21WM8)
- Aliivibrio fischeri (strain ATCC 700601 / ES114) (Vibrio fischeri): mnmC, tRNA 5-methylaminomethyl-2-thiouridine biosynthesis bifunctional protein MnmC (Q5E450; by sequence model)
- Aromatoleum aromaticum (strain DSM 19018 / LMG 30748 / EbN1) (Azoarcus sp. (strain EbN1)): mnmC, tRNA 5-methylaminomethyl-2-thiouridine biosynthesis bifunctional protein MnmC (Q5NY30; by sequence model)
- Azoarcus olearius: mnmC, tRNA 5-methylaminomethyl-2-thiouridine biosynthesis bifunctional protein MnmC (A1K5J4; by sequence model)
- Bordetella avium (strain 197N): mnmC, tRNA 5-methylaminomethyl-2-thiouridine biosynthesis bifunctional protein MnmC (Q2KVJ9; by sequence model)
- Bordetella bronchiseptica (strain ATCC BAA-588 / NCTC 13252 / RB50) (Alcaligenes bronchisepticus): mnmC, tRNA 5-methylaminomethyl-2-thiouridine biosynthesis bifunctional protein MnmC (Q7WFU7; by sequence model)
- Bordetella parapertussis (strain 12822 / ATCC BAA-587 / NCTC 13253): mnmC, tRNA 5-methylaminomethyl-2-thiouridine biosynthesis bifunctional protein MnmC (Q7W4D9; by sequence model)
- Bordetella petrii (strain ATCC BAA-461 / DSM 12804 / CCUG 43448 / CIP 107267 / Se-1111R): mnmC, tRNA 5-methylaminomethyl-2-thiouridine biosynthesis bifunctional protein MnmC (A9I518; by sequence model)
- Burkholderia ambifaria (strain ATCC BAA-244 / DSM 16087 / CCUG 44356 / LMG 19182 / AMMD) (Burkholderia cepacia (strain AMMD)): mnmC, tRNA 5-methylaminomethyl-2-thiouridine biosynthesis bifunctional protein MnmC (Q0BJQ6; by sequence model)
- Burkholderia ambifaria (strain MC40-6): mnmC, tRNA 5-methylaminomethyl-2-thiouridine biosynthesis bifunctional protein MnmC (B1YQ54; by sequence model)
- Burkholderia cenocepacia (strain HI2424): mnmC, tRNA 5-methylaminomethyl-2-thiouridine biosynthesis bifunctional protein MnmC (A0K2U3; by sequence model)
- Burkholderia lata (strain ATCC 17760 / DSM 23089 / LMG 22485 / NCIMB 9086 / R18194 / 383): mnmC, tRNA 5-methylaminomethyl-2-thiouridine biosynthesis bifunctional protein MnmC (Q39L16; by sequence model)
- Burkholderia mallei (strain ATCC 23344): mnmC, tRNA 5-methylaminomethyl-2-thiouridine biosynthesis bifunctional protein MnmC (Q62FV6; by sequence model)
- Burkholderia mallei (strain NCTC 10229): mnmC, tRNA 5-methylaminomethyl-2-thiouridine biosynthesis bifunctional protein MnmC (A2S6N9; by sequence model)
- Burkholderia mallei (strain NCTC 10247): mnmC, tRNA 5-methylaminomethyl-2-thiouridine biosynthesis bifunctional protein MnmC (A3MQF7; by sequence model)
- Burkholderia mallei (strain SAVP1): mnmC, tRNA 5-methylaminomethyl-2-thiouridine biosynthesis bifunctional protein MnmC (A1V8X2; by sequence model)
- Burkholderia multivorans (strain ATCC 17616 / 249): mnmC, tRNA 5-methylaminomethyl-2-thiouridine biosynthesis bifunctional protein MnmC (A9AJC5; by sequence model)
- Burkholderia orbicola (strain AU 1054): mnmC, tRNA 5-methylaminomethyl-2-thiouridine biosynthesis bifunctional protein MnmC (Q1BZN5; by sequence model)
- Burkholderia orbicola (strain MC0-3): mnmC, tRNA 5-methylaminomethyl-2-thiouridine biosynthesis bifunctional protein MnmC (B1K1H7; by sequence model)
- Burkholderia pseudomallei (strain 1106a): mnmC, tRNA 5-methylaminomethyl-2-thiouridine biosynthesis bifunctional protein MnmC (A3NPL7; by sequence model)
- Burkholderia pseudomallei (strain 1710b): mnmC, tRNA 5-methylaminomethyl-2-thiouridine biosynthesis bifunctional protein MnmC (Q3JXS0; by sequence model)
- Burkholderia pseudomallei (strain 668): mnmC, tRNA 5-methylaminomethyl-2-thiouridine biosynthesis bifunctional protein MnmC (A3N3Y7; by sequence model)
- Burkholderia pseudomallei (strain K96243): mnmC, tRNA 5-methylaminomethyl-2-thiouridine biosynthesis bifunctional protein MnmC (Q63Z34; by sequence model)
- Burkholderia thailandensis (strain ATCC 700388 / DSM 13276 / CCUG 48851 / CIP 106301 / E264): mnmC, tRNA 5-methylaminomethyl-2-thiouridine biosynthesis bifunctional protein MnmC (Q2T2K1; by sequence model)
- Burkholderia vietnamiensis (strain G4 / LMG 22486) (Burkholderia cepacia (strain R1808)): mnmC, tRNA 5-methylaminomethyl-2-thiouridine biosynthesis bifunctional protein MnmC (A4J9Z5; by sequence model)
- Campylobacter concisus (strain 13826): mnmC, tRNA 5-methylaminomethyl-2-thiouridine biosynthesis bifunctional protein MnmC (A7ZEX8; by sequence model)
- Campylobacter fetus subsp. fetus (strain 82-40): mnmC, tRNA 5-methylaminomethyl-2-thiouridine biosynthesis bifunctional protein MnmC (A0RQ83; by sequence model)
- Campylobacter hominis (strain ATCC BAA-381 / DSM 21671 / CCUG 45161 / LMG 19568 / NCTC 13146 / CH001A): mnmC, tRNA 5-methylaminomethyl-2-thiouridine biosynthesis bifunctional protein MnmC (A7I2T7; by sequence model)
- Campylobacter jejuni (strain RM1221): mnmC, tRNA 5-methylaminomethyl-2-thiouridine biosynthesis bifunctional protein MnmC (Q5HTJ5; by sequence model)
- Campylobacter jejuni subsp. doylei (strain ATCC BAA-1458 / RM4099 / 269.97): mnmC, tRNA 5-methylaminomethyl-2-thiouridine biosynthesis bifunctional protein MnmC (A7H2B2; by sequence model)
- Campylobacter jejuni subsp. jejuni serotype O:2 (strain ATCC 700819 / NCTC 11168): mnmC, tRNA 5-methylaminomethyl-2-thiouridine biosynthesis bifunctional protein MnmC (Q9PN30; by sequence model)
- Campylobacter jejuni subsp. jejuni serotype O:23/36 (strain 81-176): mnmC, tRNA 5-methylaminomethyl-2-thiouridine biosynthesis bifunctional protein MnmC (A1W0Q3; by sequence model)
- Campylobacter jejuni subsp. jejuni serotype O:6 (strain 81116 / NCTC 11828): mnmC, tRNA 5-methylaminomethyl-2-thiouridine biosynthesis bifunctional protein MnmC (A8FMX4; by sequence model)
- Caulobacter sp. (strain K31): mnmC, tRNA 5-methylaminomethyl-2-thiouridine biosynthesis bifunctional protein MnmC (B0SVF8; by sequence model)
- Caulobacter vibrioides (strain ATCC 19089 / CIP 103742 / CB 15) (Caulobacter crescentus): mnmC, tRNA 5-methylaminomethyl-2-thiouridine biosynthesis bifunctional protein MnmC (Q9AA58; by sequence model)
- Chromobacterium violaceum (strain ATCC 12472 / DSM 30191 / JCM 1249 / CCUG 213 / NBRC 12614 / NCIMB 9131 / NCTC 9757 / MK): mnmC, tRNA 5-methylaminomethyl-2-thiouridine biosynthesis bifunctional protein MnmC (Q7NWN9; by sequence model)
- Chromohalobacter israelensis (strain ATCC BAA-138 / DSM 3043 / CIP 106854 / NCIMB 13768 / 1H11) (Chromohalobacter salexigens): mnmC, tRNA 5-methylaminomethyl-2-thiouridine biosynthesis bifunctional protein MnmC (Q1QZP3; by sequence model)
- Citrobacter koseri (strain ATCC BAA-895 / CDC 4225-83 / SGSC4696): mnmC, tRNA 5-methylaminomethyl-2-thiouridine biosynthesis bifunctional protein MnmC (A8ADQ4; by sequence model)
- Colwellia psychrerythraea (strain 34H / ATCC BAA-681) (Vibrio psychroerythus): mnmC, tRNA 5-methylaminomethyl-2-thiouridine biosynthesis bifunctional protein MnmC (Q47XJ9; by sequence model)
- Cronobacter sakazakii (strain ATCC BAA-894) (Enterobacter sakazakii): mnmC, tRNA 5-methylaminomethyl-2-thiouridine biosynthesis bifunctional protein MnmC (A7MH59; by sequence model)
- Cupriavidus metallidurans (strain ATCC 43123 / DSM 2839 / NBRC 102507 / CH34) (Ralstonia metallidurans): mnmC, tRNA 5-methylaminomethyl-2-thiouridine biosynthesis bifunctional protein MnmC (Q1LM60; by sequence model)
- Cupriavidus necator (strain ATCC 17699 / DSM 428 / KCTC 22496 / NCIMB 10442 / H16 / Stanier 337) (Ralstonia eutropha): mnmC, tRNA 5-methylaminomethyl-2-thiouridine biosynthesis bifunctional protein MnmC (Q0KBK6; by sequence model)
- Cupriavidus pinatubonensis (strain JMP 134 / LMG 1197) (Cupriavidus necator (strain JMP 134)): mnmC, tRNA 5-methylaminomethyl-2-thiouridine biosynthesis bifunctional protein MnmC (Q472D5; by sequence model)
- Dechloromonas aromatica (strain RCB): mnmC, tRNA 5-methylaminomethyl-2-thiouridine biosynthesis bifunctional protein MnmC (Q47C51; by sequence model)
- Delftia acidovorans (strain DSM 14801 / SPH-1): mnmC, tRNA 5-methylaminomethyl-2-thiouridine biosynthesis bifunctional protein MnmC (A9C3G2; by sequence model)
- Dichelobacter nodosus (strain VCS1703A): mnmC, tRNA 5-methylaminomethyl-2-thiouridine biosynthesis bifunctional protein MnmC (A5EWE5; by sequence model)
- Ectopseudomonas mendocina (strain ymp) (Pseudomonas mendocina): mnmC, tRNA 5-methylaminomethyl-2-thiouridine biosynthesis bifunctional protein MnmC (A4XXB7; by sequence model)
- Enterobacter sp. (strain 638): mnmC, tRNA 5-methylaminomethyl-2-thiouridine biosynthesis bifunctional protein MnmC (A4WCV7; by sequence model)
- Escherichia coli (strain ATCC 8739 / DSM 1576 / NBRC 3972 / NCIMB 8545 / WDCM 00012 / Crooks): mnmC, tRNA 5-methylaminomethyl-2-thiouridine biosynthesis bifunctional protein MnmC (B1IXC1; by sequence model)
- Escherichia coli (strain K12 / DH10B): mnmC, tRNA 5-methylaminomethyl-2-thiouridine biosynthesis bifunctional protein MnmC (B1X935; by sequence model)
- Escherichia coli (strain K12): mnmC, tRNA 5-methylaminomethyl-2-thiouridine biosynthesis bifunctional protein MnmC (P77182)
- Escherichia coli (strain SMS-3-5 / SECEC): mnmC, tRNA 5-methylaminomethyl-2-thiouridine biosynthesis bifunctional protein MnmC (B1LLT0; by sequence model)
- Escherichia coli (strain UTI89 / UPEC): mnmC, tRNA 5-methylaminomethyl-2-thiouridine biosynthesis bifunctional protein MnmC (Q1R988; by sequence model)
- Escherichia coli O139:H28 (strain E24377A / ETEC): mnmC, tRNA 5-methylaminomethyl-2-thiouridine biosynthesis bifunctional protein MnmC (A7ZPE0; by sequence model)
- Escherichia coli O157:H7: mnmC, tRNA 5-methylaminomethyl-2-thiouridine biosynthesis bifunctional protein MnmC (Q8XCQ7; by sequence model)
- Escherichia coli O1:K1 / APEC: mnmC, tRNA 5-methylaminomethyl-2-thiouridine biosynthesis bifunctional protein MnmC (A1ADH3; by sequence model)
- Escherichia coli O6:H1 (strain CFT073 / ATCC 700928 / UPEC): mnmC, tRNA 5-methylaminomethyl-2-thiouridine biosynthesis bifunctional protein MnmC (Q8FFH0; by sequence model)
- Escherichia coli O6:K15:H31 (strain 536 / UPEC): mnmC, tRNA 5-methylaminomethyl-2-thiouridine biosynthesis bifunctional protein MnmC (Q0TFC2; by sequence model)
- Escherichia coli O9:H4 (strain HS): mnmC, tRNA 5-methylaminomethyl-2-thiouridine biosynthesis bifunctional protein MnmC (A8A2J3; by sequence model)
- Haemophilus ducreyi (strain 35000HP / ATCC 700724): mnmC, tRNA 5-methylaminomethyl-2-thiouridine biosynthesis bifunctional protein MnmC (Q7VM59; by sequence model)
- Haemophilus influenzae (strain 86-028NP): mnmC, tRNA 5-methylaminomethyl-2-thiouridine biosynthesis bifunctional protein MnmC (Q4QKP6; by sequence model)
- Haemophilus influenzae (strain ATCC 51907 / DSM 11121 / KW20 / Rd): mnmC, tRNA 5-methylaminomethyl-2-thiouridine biosynthesis bifunctional protein MnmC (P44246; by sequence model)
- Haemophilus influenzae (strain PittEE): mnmC, tRNA 5-methylaminomethyl-2-thiouridine biosynthesis bifunctional protein MnmC (A5UCC9; by sequence model)
- Haemophilus influenzae (strain PittGG): mnmC, tRNA 5-methylaminomethyl-2-thiouridine biosynthesis bifunctional protein MnmC (A5UEH1; by sequence model)
- Hahella chejuensis (strain KCTC 2396): mnmC, tRNA 5-methylaminomethyl-2-thiouridine biosynthesis bifunctional protein MnmC (Q2SD50; by sequence model)
- Histophilus somni (strain 129Pt) (Haemophilus somnus): mnmC, tRNA 5-methylaminomethyl-2-thiouridine biosynthesis bifunctional protein MnmC (Q0I2W9; by sequence model)
- Histophilus somni (strain 2336) (Haemophilus somnus): mnmC, tRNA 5-methylaminomethyl-2-thiouridine biosynthesis bifunctional protein MnmC (B0UT85; by sequence model)
- Hydrogenovibrio crunogenus (strain DSM 25203 / XCL-2) (Thiomicrospira crunogena): mnmC, tRNA 5-methylaminomethyl-2-thiouridine biosynthesis bifunctional protein MnmC (Q31JE7; by sequence model)
- Hyphomonas neptunium (strain ATCC 15444): mnmC, tRNA 5-methylaminomethyl-2-thiouridine biosynthesis bifunctional protein MnmC (Q0BX22; by sequence model)
- Idiomarina loihiensis (strain ATCC BAA-735 / DSM 15497 / L2-TR): mnmC, tRNA 5-methylaminomethyl-2-thiouridine biosynthesis bifunctional protein MnmC (Q5QUE0; by sequence model)
- Klebsiella pneumoniae subsp. pneumoniae (strain ATCC 700721 / MGH 78578): mnmC, tRNA 5-methylaminomethyl-2-thiouridine biosynthesis bifunctional protein MnmC (A6TC10; by sequence model)
- Legionella pneumophila (strain Corby): mnmC, tRNA 5-methylaminomethyl-2-thiouridine biosynthesis bifunctional protein MnmC (A5IC27; by sequence model)
- Legionella pneumophila (strain Lens): mnmC, tRNA 5-methylaminomethyl-2-thiouridine biosynthesis bifunctional protein MnmC (Q5WWF9; by sequence model)
- Legionella pneumophila (strain Paris): mnmC, tRNA 5-methylaminomethyl-2-thiouridine biosynthesis bifunctional protein MnmC (Q5X531; by sequence model)
- Legionella pneumophila subsp. pneumophila (strain Philadelphia 1 / ATCC 33152 / DSM 7513): mnmC, tRNA 5-methylaminomethyl-2-thiouridine biosynthesis bifunctional protein MnmC (Q5ZVA8; by sequence model)
- Leptospira borgpetersenii serovar Hardjo-bovis (strain JB197): mnmC, tRNA 5-methylaminomethyl-2-thiouridine biosynthesis bifunctional protein MnmC (Q04VP5; by sequence model)
- Leptospira borgpetersenii serovar Hardjo-bovis (strain L550): mnmC, tRNA 5-methylaminomethyl-2-thiouridine biosynthesis bifunctional protein MnmC (Q04XS7; by sequence model)
- Leptospira interrogans serogroup Icterohaemorrhagiae serovar Lai (strain 56601): mnmC, tRNA 5-methylaminomethyl-2-thiouridine biosynthesis bifunctional protein MnmC (Q8F0E4; by sequence model)
- Leptospira interrogans serogroup Icterohaemorrhagiae serovar copenhageni (strain Fiocruz L1-130): mnmC, tRNA 5-methylaminomethyl-2-thiouridine biosynthesis bifunctional protein MnmC (Q72UK9; by sequence model)
- Leptothrix cholodnii (strain ATCC 51168 / LMG 8142 / SP-6) (Leptothrix discophora (strain SP-6)): mnmC, tRNA 5-methylaminomethyl-2-thiouridine biosynthesis bifunctional protein MnmC (B1Y222; by sequence model)
- Magnetococcus marinus (strain ATCC BAA-1437 / JCM 17883 / MC-1): mnmC, tRNA 5-methylaminomethyl-2-thiouridine biosynthesis bifunctional protein MnmC (A0LA84; by sequence model)
- Mannheimia succiniciproducens (strain KCTC 0769BP / MBEL55E): mnmC, tRNA 5-methylaminomethyl-2-thiouridine biosynthesis bifunctional protein MnmC (Q65S61; by sequence model)
- Maricaulis maris (strain MCS10) (Caulobacter maris): mnmC, tRNA 5-methylaminomethyl-2-thiouridine biosynthesis bifunctional protein MnmC (Q0ALP0; by sequence model)
- Marinobacter nauticus (strain ATCC 700491 / DSM 11845 / VT8) (Marinobacter aquaeolei): mnmC, tRNA 5-methylaminomethyl-2-thiouridine biosynthesis bifunctional protein MnmC (A1TZU2; by sequence model)
- Marinomonas sp. (strain MWYL1): mnmC, tRNA 5-methylaminomethyl-2-thiouridine biosynthesis bifunctional protein MnmC (A6W0S5; by sequence model)
- Methylibium petroleiphilum (strain ATCC BAA-1232 / LMG 22953 / PM1): mnmC, tRNA 5-methylaminomethyl-2-thiouridine biosynthesis bifunctional protein MnmC (A2SH83; by sequence model)
- Methylobacillus flagellatus (strain ATCC 51484 / DSM 6875 / VKM B-1610 / KT): mnmC, tRNA 5-methylaminomethyl-2-thiouridine biosynthesis bifunctional protein MnmC (Q1H1H9; by sequence model)
- Nitrosospira multiformis (strain ATCC 25196 / NCIMB 11849 / C 71): mnmC, tRNA 5-methylaminomethyl-2-thiouridine biosynthesis bifunctional protein MnmC (Q2Y7P9; by sequence model)
- Paraburkholderia phymatum (strain DSM 17167 / CIP 108236 / LMG 21445 / STM815) (Burkholderia phymatum): mnmC, tRNA 5-methylaminomethyl-2-thiouridine biosynthesis bifunctional protein MnmC (B2JJN6; by sequence model)
- Paraburkholderia phytofirmans (strain DSM 17436 / LMG 22146 / PsJN) (Burkholderia phytofirmans): mnmC, tRNA 5-methylaminomethyl-2-thiouridine biosynthesis bifunctional protein MnmC (B2T7N8; by sequence model)
- Paraburkholderia xenovorans (strain LB400): mnmC, tRNA 5-methylaminomethyl-2-thiouridine biosynthesis bifunctional protein MnmC (Q13SL2; by sequence model)
- Paracidovorax citrulli (strain AAC00-1) (Acidovorax citrulli): mnmC, tRNA 5-methylaminomethyl-2-thiouridine biosynthesis bifunctional protein MnmC (A1TRM7; by sequence model)
- Pasteurella multocida (strain Pm70): mnmC, tRNA 5-methylaminomethyl-2-thiouridine biosynthesis bifunctional protein MnmC (Q9CNT7; by sequence model)
- Pectobacterium atrosepticum (strain SCRI 1043 / ATCC BAA-672) (Erwinia carotovora subsp. atroseptica): mnmC, tRNA 5-methylaminomethyl-2-thiouridine biosynthesis bifunctional protein MnmC (Q6D2N1; by sequence model)
- Photobacterium profundum (strain SS9): mnmC, tRNA 5-methylaminomethyl-2-thiouridine biosynthesis bifunctional protein MnmC (Q6LNT9; by sequence model)
- Photorhabdus laumondii subsp. laumondii (strain DSM 15139 / CIP 105565 / TT01) (Photorhabdus luminescens subsp. laumondii): mnmC, tRNA 5-methylaminomethyl-2-thiouridine biosynthesis bifunctional protein MnmC (Q7N2A3; by sequence model)
- Polaromonas naphthalenivorans (strain CJ2): mnmC, tRNA 5-methylaminomethyl-2-thiouridine biosynthesis bifunctional protein MnmC (A1VQ03; by sequence model)
- Polaromonas sp. (strain JS666 / ATCC BAA-500): mnmC, tRNA 5-methylaminomethyl-2-thiouridine biosynthesis bifunctional protein MnmC (Q12B26; by sequence model)
- Pseudoalteromonas atlantica (strain T6c / ATCC BAA-1087): mnmC, tRNA 5-methylaminomethyl-2-thiouridine biosynthesis bifunctional protein MnmC (Q15QE8; by sequence model)
- Pseudoalteromonas translucida (strain TAC 125): mnmC, tRNA 5-methylaminomethyl-2-thiouridine biosynthesis bifunctional protein MnmC (Q3IF34; by sequence model)
- Pseudomonas aeruginosa (strain ATCC 15692 / DSM 22644 / CIP 104116 / JCM 14847 / LMG 12228 / 1C / PRS 101 / PAO1): mnmC, tRNA 5-methylaminomethyl-2-thiouridine biosynthesis bifunctional protein MnmC (Q9HYF0; by sequence model)
- Pseudomonas aeruginosa (strain UCBPP-PA14): mnmC, tRNA 5-methylaminomethyl-2-thiouridine biosynthesis bifunctional protein MnmC (Q02QU5; by sequence model)
- Pseudomonas entomophila (strain DSM 28517 / CCUG 61470 / CECT 7985 / L48): mnmC, tRNA 5-methylaminomethyl-2-thiouridine biosynthesis bifunctional protein MnmC (Q1IDB9; by sequence model)
- Pseudomonas fluorescens (strain ATCC BAA-477 / NRRL B-23932 / Pf-5): mnmC, tRNA 5-methylaminomethyl-2-thiouridine biosynthesis bifunctional protein MnmC (Q4K8K9; by sequence model)
- Pseudomonas fluorescens (strain Pf0-1): mnmC, tRNA 5-methylaminomethyl-2-thiouridine biosynthesis bifunctional protein MnmC (Q3K8R9; by sequence model)
- Pseudomonas paraeruginosa (strain DSM 24068 / PA7) (Pseudomonas aeruginosa (strain PA7)): mnmC, tRNA 5-methylaminomethyl-2-thiouridine biosynthesis bifunctional protein MnmC (A6V1X0; by sequence model)
- Pseudomonas putida (strain ATCC 47054 / DSM 6125 / CFBP 8728 / NCIMB 11950 / KT2440): mnmC, tRNA 5-methylaminomethyl-2-thiouridine biosynthesis bifunctional protein MnmC (Q88M24; by sequence model)
- Pseudomonas putida (strain ATCC 700007 / DSM 6899 / JCM 31910 / BCRC 17059 / LMG 24140 / F1): mnmC, tRNA 5-methylaminomethyl-2-thiouridine biosynthesis bifunctional protein MnmC (A5W7H7; by sequence model)
- Pseudomonas putida (strain GB-1): mnmC, tRNA 5-methylaminomethyl-2-thiouridine biosynthesis bifunctional protein MnmC (B0KTW1; by sequence model)
- Pseudomonas putida (strain W619): mnmC, tRNA 5-methylaminomethyl-2-thiouridine biosynthesis bifunctional protein MnmC (B1J5F1; by sequence model)
- Pseudomonas savastanoi pv. phaseolicola (strain 1448A / Race 6) (Pseudomonas syringae pv. phaseolicola (strain 1448A / Race 6)): mnmC, tRNA 5-methylaminomethyl-2-thiouridine biosynthesis bifunctional protein MnmC (Q48LF6; by sequence model)
- Pseudomonas syringae pv. syringae (strain B728a): mnmC, tRNA 5-methylaminomethyl-2-thiouridine biosynthesis bifunctional protein MnmC (Q4ZPZ9; by sequence model)
- Pseudomonas syringae pv. tomato (strain ATCC BAA-871 / DC3000): mnmC, tRNA 5-methylaminomethyl-2-thiouridine biosynthesis bifunctional protein MnmC (Q886E0; by sequence model)
- Psychrobacter arcticus (strain DSM 17307 / VKM B-2377 / 273-4): mnmC, tRNA 5-methylaminomethyl-2-thiouridine biosynthesis bifunctional protein MnmC (Q4FR09; by sequence model)
- Psychrobacter cryohalolentis (strain ATCC BAA-1226 / DSM 17306 / VKM B-2378 / K5): mnmC, tRNA 5-methylaminomethyl-2-thiouridine biosynthesis bifunctional protein MnmC (Q1Q999; by sequence model)
- Psychrobacter sp. (strain PRwf-1): mnmC, tRNA 5-methylaminomethyl-2-thiouridine biosynthesis bifunctional protein MnmC (A5WGY8; by sequence model)
- Psychromonas ingrahamii (strain DSM 17664 / CCUG 51855 / 37): mnmC, tRNA 5-methylaminomethyl-2-thiouridine biosynthesis bifunctional protein MnmC (A1SW96; by sequence model)
- Ralstonia nicotianae (strain ATCC BAA-1114 / GMI1000) (Ralstonia solanacearum): mnmC, tRNA 5-methylaminomethyl-2-thiouridine biosynthesis bifunctional protein MnmC (Q8XYP9; by sequence model)
- Saccharophagus degradans (strain 2-40 / ATCC 43961 / DSM 17024): mnmC, tRNA 5-methylaminomethyl-2-thiouridine biosynthesis bifunctional protein MnmC (Q21KP6; by sequence model)
- Salmonella arizonae (strain ATCC BAA-731 / CDC346-86 / RSK2980): mnmC, tRNA 5-methylaminomethyl-2-thiouridine biosynthesis bifunctional protein MnmC (A9MJ47; by sequence model)
- Salmonella choleraesuis (strain SC-B67): mnmC, tRNA 5-methylaminomethyl-2-thiouridine biosynthesis bifunctional protein MnmC (Q57LX5; by sequence model)
- Salmonella paratyphi A (strain ATCC 9150 / SARB42): mnmC, tRNA 5-methylaminomethyl-2-thiouridine biosynthesis bifunctional protein MnmC (Q5PCW7; by sequence model)
- Salmonella paratyphi B (strain ATCC BAA-1250 / SPB7): mnmC, tRNA 5-methylaminomethyl-2-thiouridine biosynthesis bifunctional protein MnmC (A9N465; by sequence model)
- Salmonella typhi: mnmC, tRNA 5-methylaminomethyl-2-thiouridine biosynthesis bifunctional protein MnmC (Q8Z4Z3; by sequence model)
- Salmonella typhimurium (strain LT2 / SGSC1412 / ATCC 700720): mnmC, tRNA 5-methylaminomethyl-2-thiouridine biosynthesis bifunctional protein MnmC (Q8ZNB2; by sequence model)
- Serratia proteamaculans (strain 568): mnmC, tRNA 5-methylaminomethyl-2-thiouridine biosynthesis bifunctional protein MnmC (A8GH77; by sequence model)
- Shewanella amazonensis (strain ATCC BAA-1098 / SB2B): mnmC, tRNA 5-methylaminomethyl-2-thiouridine biosynthesis bifunctional protein MnmC (A1S7K4; by sequence model)
- Shewanella baltica (strain OS155 / ATCC BAA-1091): mnmC, tRNA 5-methylaminomethyl-2-thiouridine biosynthesis bifunctional protein MnmC (A3D671; by sequence model)
- Shewanella baltica (strain OS185): mnmC, tRNA 5-methylaminomethyl-2-thiouridine biosynthesis bifunctional protein MnmC (A6WQ09; by sequence model)
- Shewanella baltica (strain OS195): mnmC, tRNA 5-methylaminomethyl-2-thiouridine biosynthesis bifunctional protein MnmC (A9KTV2; by sequence model)
- Shewanella denitrificans (strain OS217 / ATCC BAA-1090 / DSM 15013): mnmC, tRNA 5-methylaminomethyl-2-thiouridine biosynthesis bifunctional protein MnmC (Q12P60; by sequence model)
- Shewanella frigidimarina (strain NCIMB 400): mnmC, tRNA 5-methylaminomethyl-2-thiouridine biosynthesis bifunctional protein MnmC (Q084S3; by sequence model)
- Shewanella halifaxensis (strain HAW-EB4): mnmC, tRNA 5-methylaminomethyl-2-thiouridine biosynthesis bifunctional protein MnmC (B0TL07; by sequence model)
- Shewanella loihica (strain ATCC BAA-1088 / PV-4): mnmC, tRNA 5-methylaminomethyl-2-thiouridine biosynthesis bifunctional protein MnmC (A3QFM9; by sequence model)
- Shewanella oneidensis (strain ATCC 700550 / JCM 31522 / CIP 106686 / LMG 19005 / NCIMB 14063 / MR-1): mnmC, tRNA 5-methylaminomethyl-2-thiouridine biosynthesis bifunctional protein MnmC (Q8ECR0; by sequence model)
- Shewanella pealeana (strain ATCC 700345 / ANG-SQ1): mnmC, tRNA 5-methylaminomethyl-2-thiouridine biosynthesis bifunctional protein MnmC (A8H2Z3; by sequence model)
- Shewanella putrefaciens (strain CN-32 / ATCC BAA-453): mnmC, tRNA 5-methylaminomethyl-2-thiouridine biosynthesis bifunctional protein MnmC (A4Y884; by sequence model)
- Shewanella sediminis (strain HAW-EB3): mnmC, tRNA 5-methylaminomethyl-2-thiouridine biosynthesis bifunctional protein MnmC (A8FTT1; by sequence model)
- Shewanella sp. (strain ANA-3): mnmC, tRNA 5-methylaminomethyl-2-thiouridine biosynthesis bifunctional protein MnmC (A0KV89; by sequence model)
- Shewanella sp. (strain MR-4): mnmC, tRNA 5-methylaminomethyl-2-thiouridine biosynthesis bifunctional protein MnmC (Q0HKB8; by sequence model)
- Shewanella sp. (strain MR-7): mnmC, tRNA 5-methylaminomethyl-2-thiouridine biosynthesis bifunctional protein MnmC (Q0HWM0; by sequence model)
- Shewanella sp. (strain W3-18-1): mnmC, tRNA 5-methylaminomethyl-2-thiouridine biosynthesis bifunctional protein MnmC (A1RIA5; by sequence model)
- Shewanella woodyi (strain ATCC 51908 / MS32): mnmC, tRNA 5-methylaminomethyl-2-thiouridine biosynthesis bifunctional protein MnmC (B1KKR3; by sequence model)
- Shigella boydii serotype 18 (strain CDC 3083-94 / BS512): mnmC, tRNA 5-methylaminomethyl-2-thiouridine biosynthesis bifunctional protein MnmC (B2TWA6; by sequence model)
- Shigella boydii serotype 4 (strain Sb227): mnmC, tRNA 5-methylaminomethyl-2-thiouridine biosynthesis bifunctional protein MnmC (Q31YD4; by sequence model)
- Shigella dysenteriae serotype 1 (strain Sd197): mnmC, tRNA 5-methylaminomethyl-2-thiouridine biosynthesis bifunctional protein MnmC (Q32DL2; by sequence model)
- Shigella flexneri: mnmC, tRNA 5-methylaminomethyl-2-thiouridine biosynthesis bifunctional protein MnmC (Q83QQ8; by sequence model)
- Shigella flexneri serotype 5b (strain 8401): mnmC, tRNA 5-methylaminomethyl-2-thiouridine biosynthesis bifunctional protein MnmC (Q0T2G1; by sequence model)
- Shigella sonnei (strain Ss046): mnmC, tRNA 5-methylaminomethyl-2-thiouridine biosynthesis bifunctional protein MnmC (Q3YZN7; by sequence model)
- Stutzerimonas stutzeri (strain A1501) (Pseudomonas stutzeri): mnmC, tRNA 5-methylaminomethyl-2-thiouridine biosynthesis bifunctional protein MnmC (A4VMX4; by sequence model)
- Thiobacillus denitrificans (strain ATCC 25259 / T1): mnmC, tRNA 5-methylaminomethyl-2-thiouridine biosynthesis bifunctional protein MnmC (Q3SID4; by sequence model)
- Verminephrobacter eiseniae (strain EF01-2): mnmC, tRNA 5-methylaminomethyl-2-thiouridine biosynthesis bifunctional protein MnmC (A1WH84)
- Vibrio campbellii (strain ATCC BAA-1116): mnmC, tRNA 5-methylaminomethyl-2-thiouridine biosynthesis bifunctional protein MnmC (A7MS81; by sequence model)
- Vibrio cholerae serotype O1 (strain ATCC 39315 / El Tor Inaba N16961): mnmC, tRNA 5-methylaminomethyl-2-thiouridine biosynthesis bifunctional protein MnmC (Q9KQ91; by sequence model)
- Vibrio cholerae serotype O1 (strain ATCC 39541 / Classical Ogawa 395 / O395): mnmC, tRNA 5-methylaminomethyl-2-thiouridine biosynthesis bifunctional protein MnmC (A5F6E9; by sequence model)
- Vibrio cholerae serotype O1 (strain M66-2): mnmC, tRNA 5-methylaminomethyl-2-thiouridine biosynthesis bifunctional protein MnmC (C3LP59; by sequence model)
- Vibrio parahaemolyticus serotype O3:K6 (strain RIMD 2210633): mnmC, tRNA 5-methylaminomethyl-2-thiouridine biosynthesis bifunctional protein MnmC (Q87MN6; by sequence model)
- Vibrio vulnificus (strain CMCP6): mnmC, tRNA 5-methylaminomethyl-2-thiouridine biosynthesis bifunctional protein MnmC (Q8DB38; by sequence model)
- Vibrio vulnificus (strain YJ016): mnmC, tRNA 5-methylaminomethyl-2-thiouridine biosynthesis bifunctional protein MnmC (Q7MIT5; by sequence model)
- Yersinia enterocolitica serotype O:8 / biotype 1B (strain NCTC 13174 / 8081): mnmC, tRNA 5-methylaminomethyl-2-thiouridine biosynthesis bifunctional protein MnmC (A1JKL6; by sequence model)
- Yersinia pestis: mnmC, tRNA 5-methylaminomethyl-2-thiouridine biosynthesis bifunctional protein MnmC (Q8ZD36; by sequence model)
- Yersinia pestis (strain Pestoides F): mnmC, tRNA 5-methylaminomethyl-2-thiouridine biosynthesis bifunctional protein MnmC (A4TM73; by sequence model)
- Yersinia pestis bv. Antiqua (strain Angola): mnmC, tRNA 5-methylaminomethyl-2-thiouridine biosynthesis bifunctional protein MnmC (A9R7V8; by sequence model)
- Yersinia pestis bv. Antiqua (strain Antiqua): mnmC, tRNA 5-methylaminomethyl-2-thiouridine biosynthesis bifunctional protein MnmC (Q1C669; by sequence model)
- Yersinia pestis bv. Antiqua (strain Nepal516): mnmC, tRNA 5-methylaminomethyl-2-thiouridine biosynthesis bifunctional protein MnmC (Q1CHL1; by sequence model)
- Yersinia pseudotuberculosis serotype I (strain IP32953): mnmC, tRNA 5-methylaminomethyl-2-thiouridine biosynthesis bifunctional protein MnmC (Q668W0; by sequence model)
- Yersinia pseudotuberculosis serotype IB (strain PB1/+): mnmC, tRNA 5-methylaminomethyl-2-thiouridine biosynthesis bifunctional protein MnmC (B2K8I4; by sequence model)
- Yersinia pseudotuberculosis serotype O:1b (strain IP 31758): mnmC, tRNA 5-methylaminomethyl-2-thiouridine biosynthesis bifunctional protein MnmC (A7FGL1; by sequence model)
- Yersinia pseudotuberculosis serotype O:3 (strain YPIII): mnmC, tRNA 5-methylaminomethyl-2-thiouridine biosynthesis bifunctional protein MnmC (B1JGH2; by sequence model)

Literature: PMID:23617613, PMID:4703553, PMID:15247431
